Reaction: an alditol (MNXM1107139) + NAD(P) (MNXM137) = NAD(P)H (MNXM162231) + a 2-hydroxycarbonyl compound (MNXM733551)
Not balanced or not checked.
Compounds:
- an alditol (MNXM1107139; metacycM:Sugar-alcohols), C2H5O2*, charge 0, SMILES [*]C(O)CO
- NAD(P) (MNXM137; metacycM:NAD-P-OR-NOP), C21H25N7O14P2*, charge -1, SMILES [*]O[C@@H]1[C@H](O)[C@@H](COP(=O)([O-])OP(=O)([O-])OC[C@H]2O[C@@H]([N+]3=CC=CC(C(N)=O)=C3)[C@H](O)[C@@H]2O)O[C@H]1N1C=NC2=C(N)N=CN=C21
- NAD(P)H (MNXM162231; metacycM:NADH-P-OR-NOP), C21H26N7O14P2*, charge -2, SMILES [*]O[C@@H]1[C@H](O)[C@@H](COP(=O)([O-])OP(=O)([O-])OC[C@H]2O[C@@H](N3C=CCC(C(N)=O)=C3)[C@H](O)[C@@H]2O)O[C@H]1N1C=NC2=C1N=CN=C2N
- a 2-hydroxycarbonyl compound (MNXM733551; metacycM:A-2-HYDROXYCARBONYL-COMPOUND), C2H3O2*, charge 0, SMILES [*]C(O)C=O

The same reaction in each source database:
- MetaCyc: an alditol + NAD(P)+ <=> an aldose + NAD(P)H + H+

Names: aldose reductase
EC numbers: 1.1.1.21 (aldose reductase)
Source identifiers: MetaCyc ALDEHYDE-REDUCTASE-RXN
MetaNetX MNXR115684
